Regulon: nhaR regulon
Organism: Escherichia coli K-12 MG1655
Source: CoryneRegNet 7
Regulator gene: b0020, DNA-binding transcriptional activator NhaR

Activated targets (7):
Operon starting at b1024
  - pgaA (b1024), partially deacetylated poly-beta-1,6-N-acetyl-D-glucosamine export outer membrane porin: site ATCAGTAAATTCCGATG and TTTCGGATTTTTCGAAA, experimental (RegulonDB)
  - pgaC (b1022), poly-N-acetyl-D-glucosamine synthase subunit PgaC: experimental (RegulonDB)
  - pgaD (b1021), poly-N-acetyl-D-glucosamine synthase subunit PgaD: experimental (RegulonDB)
  - pgaB (b1023), poly-beta-1,6-N-acetyl-D-glucosamine N-deacetylase and beta-1,6 glycoside hydrolase: experimental (RegulonDB)
Operon starting at b0019
  - nhaA (b0019), Na(+):H(+) antiporter NhaA: site GCTCGTAAAAAACGAAT and CTACACTATAATCTGAT, experimental (RegulonDB); site ATCTGATTTTAACGATG and AAATAGTAAAAACGATC, experimental (RegulonDB)
  - nhaR (b0020), DNA-binding transcriptional activator NhaR: experimental (RegulonDB)
- osmC (b1482), osmotically inducible peroxiredoxin OsmC: site ATTCGGAATATCCTGCT, experimental (RegulonDB)
